NBPF25P (Homo sapiens): relations recorded in Comparative Toxicogenomics Database

NBPF25P is affected by acrylamide [PMID 32763439]; aristolochic acid A [PMID 33212167]; doxorubicin [PMID 29803840]; permethrin [PMID 37047231]; sodium arsenite [PMID 34032870].